Relations of Homo sapiens CADM2 in Comparative Toxicogenomics Database, through Pathway Commons
Gene-to-gene relations here were derived automatically, often by joining two papers through a shared chemical. They need not mean that one gene acts on the other.

CADM2 has its expression controlled by NOG [PMID 27188386].
CADM2 is affected by 8-Br-cAMP [PMID 22079614]; Aflatoxin B2 alpha [PMID 30157460]; O-methyleugenol [PMID 32234424]; aflatoxin B1 [PMID 20106945, 27153756, 30157460]; all-trans-retinoic acid [PMID 21934132]; benzo[a]pyrene [PMID 27901495]; benzo[e]pyrene [PMID 30157460]; bisphenol A [PMID 31601247]; cyclosporin A [PMID 20106945]; dorsomorphin [PMID 27188386]; fulvestrant [PMID 31601247]; lead(0) [PMID 28903495]; mercury dibromide [PMID 26272509, 27188386]; methapyrilene [PMID 30157460]; methylmercury chloride [PMID 23179753, 28001369]; nickel atom [PMID 24768652, 25583101]; phenylmercury acetate [PMID 26272509, 27188386]; propanal [PMID 26079696]; sodium arsenite [PMID 25879800]; thimerosal [PMID 27188386]; trichostatin A [PMID 27188386]; valproic acid [PMID 23179753, 24383497, 25192806, 25979313, 26272509, 27188386 and 1 more]; vorinostat [PMID 27188386].